Novel roles of immunometabolism and nonmyocyte metabolism in cardiac remodeling and injury
Novel roles of immunometabolism and nonmyocyte metabolism in cardiac remodeling and injury. Alan J. Mouton, et al. Am J Physiol Regul Integr Comp Physiol. 2020 Oct 1;319(4):R476-R484. PMC7717123, F1

Metabolic reprogramming in cardiac macrophages and lymphocytes during cardiac injury. In the healthy heart, resident macrophages utilize glutamine-derived α-ketoglutarate to maintain their phenotypes, and both resident macrophages and T lymphocytes rely on oxidative phosphorylation (OXPHOS). In the injured heart, proinflammatory macrophage and T lymphocyte subsets undergo hypoxia-inducible factor-1α (HIF-1α)-mediated metabolic reprogramming toward glycolysis, which feeds into the pentose phosphate pathway (PPP) to generate NADPH and truncates the tricarboxylic acid (TCA) cycle to promote succinate accumulation. ETC, electron transport chain; Th17, T helper 17 cell.

Possible Homo sapiens genes, matched automatically to the figure's text: RIOX2, HIF1A, DECR1, EFS, POLR3E
